Pathway: tetrahydrofolate interconversion
Organism: Clostridium botulinum (strain ATCC 19397 / Type A)

Class: One-carbon metabolism

Member: Formate--tetrahydrofolate ligase, gene fhs (CLB_3598), UniProt A7FZB0, EC 6.3.4.3
  (6S)-5,6,7,8-tetrahydrofolate + formate + ATP = (6R)-10-formyltetrahydrofolate + ADP + phosphate [RHEA:20221]
  Evidence for the pathway: by sequence model
Member: Bifunctional protein FolD, gene folD (CLB_1203), UniProt A7FT56, EC 1.5.1.5, 3.5.4.9
  (6R)-5,10-methylene-5,6,7,8-tetrahydrofolate + NADP(+) = (6R)-5,10-methenyltetrahydrofolate + NADPH [RHEA:22812]
  (6R)-5,10-methenyltetrahydrofolate + H2O = (6R)-10-formyltetrahydrofolate + H(+) [RHEA:23700]
  Function: Catalyzes the oxidation of 5,10-methylenetetrahydrofolate to 5,10-methenyltetrahydrofolate and then the hydrolysis of 5,10-methenyltetrahydrofolate to 10-formyltetrahydrofolate.
  Evidence for the pathway: by sequence model
Member: Serine hydroxymethyltransferase, gene glyA (CLB_2536), UniProt A7FWM6, EC 2.1.2.1
  (6R)-5,10-methylene-5,6,7,8-tetrahydrofolate + glycine + H2O = (6S)-5,6,7,8-tetrahydrofolate + L-serine [RHEA:15481]
  Cofactors: pyridoxal 5'-phosphate
  Location: Cytoplasm
  Evidence for the pathway: by sequence model
